MNXR159780: Modeling: Non-growth associated maintenance

Reaction: 2 Plastoquinol (MNXM145595) [side 1] + O2 (MNXM735438) [side 2] = 2 Plastoquinone (MNXM145596) [side 1] + 2 H2O (WATER) [side 2]
Not balanced or not checked. Transport between compartments.
Compounds:
- Plastoquinol (MNXM145595; biggM:pqh2)
- O2 (MNXM735438; chebi:15379), O2, charge 0, SMILES O=O
- Plastoquinone (MNXM145596; biggM:pq)
- H2O (WATER; mnx:WATER), H2O, charge 0, SMILES [H]O[H]

The same reaction in each source database:
- BiGG NGAM (Modeling: Non-growth associated maintenance): 2 H2O H2O [cytosol] + 2 Plastoquinone [um] = O2 O2 [cytosol] + 2 Plastoquinol [um]
- BiGG PTOX_h (Plastid terminal oxidase): 2 Plastoquinone [u] + 2 H2O H2O [chloroplast] = 2 Plastoquinol [u] + O2 O2 [chloroplast]
